mitochondrial fission (GO:0000266), mitochondrial fusion (GO:0008053)
Organism: Schizosaccharomyces pombe
Type: Gene Ontology causal activity model

Activities in causal order:
1. membrane protein dislocase activity, enabled by yta4 [experimental, mutant phenotype: PMID 37590302]
   occurs in: mitochondrial outer membrane [GO_REF:0000033]
   part of: negative regulation of mitochondrial fission [PMID 37590302]
   directly negatively regulates (-) step 5 (fis1 protein-membrane adaptor activity) [experimental, mutant phenotype: PMID 37590302]; step 6 (mdv1 molecular adaptor activity) [experimental, mutant phenotype: PMID 37590302]; step 8 (dnm1 membrane scission GTPase motor activity) [experimental, mutant phenotype: PMID 37590302]

2. ubiquitin protein ligase activity, enabled by SPBC32F12.07c [biological aspect of ancestor: GO_REF:0000033]
   occurs in: mitochondrial outer membrane [GO_REF:0000033]
   part of: positive regulation of mitochondrial fission [GO_REF:0000024]
   directly positively regulates (+) step 5 (fis1 protein-membrane adaptor activity) [biological aspect of ancestor: GO_REF:0000033]; step 6 (mdv1 molecular adaptor activity); step 8 (dnm1 membrane scission GTPase motor activity) [biological aspect of ancestor: GO_REF:0000033]

3. molecular adaptor activity, enabled by ugo1 [author statement without traceable support: GO_REF:0000051]
   occurs in: mitochondrial outer membrane [GO_REF:0000024]
   part of: mitochondrial fusion [GO_REF:0000033]
   is constitutively upstream of step 11 (fzo1 GTPase motor activity) [author statement without traceable support: GO_REF:0000051]; step 12 (msp1 GTPase activity) [author statement without traceable support: GO_REF:0000051]

4. inorganic diphosphate phosphatase activity, enabled by ipp1 [evidence: GO_REF:0000002, GO_REF:0000003, GO_REF:0000116]
   occurs in: mitochondrion [GO_REF:0000033]
   part of: positive regulation of mitochondrial fission [GO_REF:0000024]
   is causally upstream of, positive effect (+) step 5 (fis1 protein-membrane adaptor activity) [sequence orthology: PMID 40873007]; step 8 (dnm1 membrane scission GTPase motor activity) [sequence orthology: PMID 40873007]

5. protein-membrane adaptor activity, enabled by fis1 [author statement supported by traceable reference: PMID 37590302]
   occurs in: cytoplasmic side of mitochondrial outer membrane [PMID 37590302]
   part of: mitochondrial fission [GO_REF:0000024]
   is constitutively upstream of step 6 (mdv1 molecular adaptor activity) [author statement supported by traceable reference: PMID 37590302]

6. molecular adaptor activity, enabled by mdv1 [no data found: GO_REF:0000015]
   occurs in: cytoplasmic side of mitochondrial outer membrane [GO_REF:0000024]
   part of: mitochondrial fission [GO_REF:0000033]
   is constitutively upstream of step 8 (dnm1 membrane scission GTPase motor activity) [no data found: GO_REF:0000015]

7. activity of she9 [no data found: GO_REF:0000015]
   occurs in: mitochondrial inner membrane [GO_REF:0000033]
   part of: inner mitochondrial membrane organization [GO_REF:0000033]
   is causally upstream of, positive effect (+) step 8 (dnm1 membrane scission GTPase motor activity)

8. membrane scission GTPase motor activity, enabled by dnm1 [author statement supported by traceable reference: PMID 19373772]
   occurs in: mitochondrial outer membrane [GO_REF:0000024]
   part of: mitochondrial membrane fission [PMID 19373772]

9. GTPase activity, enabled by dml1 [match to sequence model: GO_REF:0000050]
   occurs in: mitochondrial outer membrane [GO_REF:0000024]
   part of: mitochondrial fusion [GO_REF:0000024]
   is causally upstream of, positive effect (+) step 11 (fzo1 GTPase motor activity) [match to sequence model: GO_REF:0000050]

10. ubiquitin conjugating enzyme activity, enabled by ubc8 [biological aspect of ancestor: GO_REF:0000033]
   occurs in: cytoplasm [GO_REF:0000024]
   part of: negative regulation of mitochondrial fusion [PMID 35075549]
   indirectly negatively regulates (-) step 11 (fzo1 GTPase motor activity) [biological aspect of ancestor: GO_REF:0000033]

11. GTPase motor activity, enabled by fzo1 [match to sequence model: GO_REF:0000050]
   occurs in: mitochondrial outer membrane [GO_REF:0000033]
   part of: mitochondrial outer membrane fusion [PMID 33125111]
   is constitutively upstream of step 12 (msp1 GTPase activity) [match to sequence model: GO_REF:0000050]

12. GTPase activity, enabled by msp1 [author statement supported by traceable reference, biological aspect of ancestor: GO_REF:0000033, PMID 9928955]
   occurs in: mitochondrial inner membrane [PMID 19567474]
   part of: mitochondrial inner membrane fusion [PMID 19567474]

Gene products: SPBC32F12.07c, dml1, dnm1, fis1, fzo1, ipp1, mdv1, msp1, she9, ubc8, ugo1, yta4